validoxylamine A 7'-phosphate phosphatase
Rhea reaction RHEA:49400

Enzyme classification: EC 3.1.3.101, validoxylamine A 7'-phosphate phosphatase
Equation: validoxylamine A 7'-phosphate + H2O = validoxylamine A + phosphate
Left side:
- validoxylamine A 7'-phosphate [validoxylamine A 7'-phosphate(1−)]: CHEBI:111504; formula C14H25NO11P, charge -1; SMILES O=P([O-])([O-])OC[C@H]1C[C@H]([NH2+][C@H]2C=C(CO)[C@@H](O)[C@H](O)[C@H]2O)[C@H](O)[C@@H](O)[C@@H]1O
- H2O [water]: CHEBI:15377; formula H2O, charge 0; SMILES O
Right side:
- validoxylamine A [validoxylamine A(1+)]: CHEBI:111505; formula C14H26NO8, charge 1; SMILES OCC1=C[C@H]([NH2+][C@H]2C[C@H](CO)[C@@H](O)[C@H](O)[C@H]2O)[C@H](O)[C@@H](O)[C@@H]1O
- phosphate [hydrogenphosphate]: CHEBI:43474; formula HO4P, charge -2; SMILES O=P([O-])([O-])O
Reaction SMILES (left to right): O=P([O-])([O-])OC[C@H]1C[C@H]([NH2+][C@H]2C=C(CO)[C@@H](O)[C@H](O)[C@H]2O)[C@H](O)[C@@H](O)[C@@H]1O.[H]O[H]>>OCC1=C[C@H]([NH2+][C@H]2C[C@H](CO)[C@@H](O)[C@H](O)[C@H]2O)[C@H](O)[C@@H](O)[C@@H]1O.O=P([O-])([O-])O
Status: approved, chemically balanced.
Cross-references: MetaCyc RXN-17380

Enzymes curated in Swiss-Prot (1 proteins, 1 organisms):
- Streptomyces hygroscopicus subsp. limoneus: vldH, Validoxylamine A 7'-phosphate phosphatase (Q15JF8; experimental; PMID:21766819)

Literature: PMID:21766819
